Organism: Homo sapiens
Source: OmniPath curated transcription factor targets

Targets, with the resources that list them (1):
- CDKN2A (cyclin dependent kinase inhibitor 2A): CollecTRI, DoRothEA, HTRI, HTRIdb; PMID 19340300

Transcription factor: PATZ1 (POZ/BTB and AT hook containing zinc finger 1)
